Representation of the two serrated pathways
The Molecular Hallmarks of the Serrated Pathway in Colorectal Cancer. Fatima Domenica Elisa De Palma, et al. Cancers (Basel). 2019 Jul;11(7):1017. PMC6678087, Figure 3

Representation of the two serrated pathways. The sequence leading to serrated Colorectal cancer (CRC) can occur in two different molecular pathways, the sessile and the traditional serrated routes. The tumorigenic process involves progressive accumulation of specific genetic and epigenetic hits affecting normal colon epithelial cells. In the sessile serrated pathway, the transformation of the normal mucosa begins with BRAF mutations, followed by p16 and IGFBP7 promoter hypermethylation and the consequent progression toward serrated adenocarcinoma, mainly through MLH1 epigenetic alterations. In contrast, the traditional serrated pathway involves KRAS or BRAF mutations in normal colon cells which, together with MGMT or other gene methylation alterations, malignantly evolve toward traditional serrated adenoma (TSA) high-grade dysplasia and serrated adenocarcinoma (SAC).

Candidate Homo sapiens genes, from OCR of the figure and alias matching: BRAF, KRAS, HP, MGMT, MLH1, HGD
